# Nicardipine
KEGG compound C07264

Properties:
* Formula: C26H29N3O6
* Exact mass: 479.2056
* Mol weight: 479.52

Comment:
* Same as: D08270

Cross-references:
* CAS: 55985-32-5
* PubChem: 9473
* ChEBI: 7550
* NIKKAJI: J11.098A
